# GD1a
KEGG glycan G00978
Also called: GD1a-NeuAc-NeuGc; GD1a-NeuGc; (Gal)2 (GalNAc)1 (Glc)1 (Neu5Ac)1 (Neu5Gc)1 (Cer)1

Properties:
- Mass: 1288.1 (Cer)
- Composition: (Gal)2 (GalNAc)1 (Glc)1 (Neu5Ac)1 (Neu5Gc)1 (Cer)1
